Organism: Colwellia psychrerythraea (strain 34H / ATCC BAA-681) (Vibrio psychroerythus)

Sub-pathway: L-seryl-tRNA(Sec) from L-serine and tRNA(Sec)
Step 1 of 1: Serine--tRNA ligase, gene serS (CPS_2755), UniProt Q480Q2, EC 6.1.1.11
  tRNA(Ser) + L-serine + ATP = L-seryl-tRNA(Ser) + AMP + diphosphate + H(+) [RHEA:12292]
  tRNA(Sec) + L-serine + ATP = L-seryl-tRNA(Sec) + AMP + diphosphate + H(+) [RHEA:42580]
  Location: Cytoplasm
  Function: Catalyzes the attachment of serine to tRNA(Ser). Is also able to aminoacylate tRNA(Sec) with serine, to form the misacylated tRNA L-seryl-tRNA(Sec), which will be further converted into selenocysteinyl-tRNA(Sec).
  Evidence for the pathway: by sequence model

Pathway: selenocysteinyl-tRNA(Sec) biosynthesis (aminoacyl-trna biosynthesis) in Colwellia psychrerythraea (strain 34H / ATCC BAA-681) (Vibrio psychroerythus).
